Patl2 (MGI:MGI:1914828)
GO-CAM causal activity model. Organism: Mus musculus.

Annotated activities:
- Patl2 has G-quadruplex RNA binding [sequence orthology: PMID 20826699]
- Patl2 acts causally upstream of or within negative regulation of cytoplasmic mRNA processing body assembly [direct assay: PMID 20826699]
- Patl2 acts causally upstream of or within negative regulation of translation [sequence orthology: PMID 20826699]
- Patl2 has poly(G) binding [sequence orthology: PMID 20826699]
- Patl2 has poly(U) RNA binding [sequence orthology: PMID 20826699]
- Patl2 has translation repressor activity [sequence orthology: PMID 20826699]
Other statements:
- Patl2 (located in P-body) [direct assay: PMID 20826699]
- Patl2 (located in cytoplasm) [direct assay: PMID 20826699]
- Patl2 (located in nucleus) [direct assay: PMID 20826699]